Protoheme biosynthesis in Rippkaea orientalis (strain PCC 8801 / RF-1) (Cyanothece sp. (strain PCC 8801))

Class: Porphyrin-containing compound metabolism

Sub-pathway: protoheme from protoporphyrin-IX
Step 1 of 1: Ferrochelatase, gene hemH (PCC8801_0320), UniProt B7K399, EC 4.98.1.1
  heme b + 2 H(+) = protoporphyrin IX + Fe(2+) [RHEA:22584]
  Location: Cytoplasm
  Evidence for the pathway: by sequence model
